Drug group: Methylparaben
KEGG drug group DG02872

[Members]
* D01400  Methyl parahydroxybenzoate (JP18); Methylparaben (NF)
* D02458  Methylparaben sodium (NF)
